EC 3.1.3.12: trehalose-phosphatase (BRENDA) (part 4 of 5)

Protein in Thermoproteus tenax: tpsp (G4RK44) (tpsp (G4RK44): bifunctional trehalose-6-phosphate synthase/phosphatase, EC 2.4.1.15 and EC 3.1.3.12) [Zaparty 2013]
Substrates and products in Thermoproteus tenax: alpha,alpha-1,1-trehalose 6-phosphate -> alpha,alpha-1,1-trehalose + phosphate [Zaparty 2013]; enzyme addtionally acts as tzrehalose 6-phosphate synthase, reaction of EC 2.4.1.15 [Zaparty 2013]; UDP-alpha-D-glucose + D-glucose 6-phosphate -> UDP + alpha,alpha-trehalose 6-phosphate [Zaparty 2013]
Specific activity in Thermoproteus tenax: 2.9 µmol/min/mg (pH 7.0, 80°C) [Zaparty 2013]
Function in Thermoproteus tenax: physiological function (the fused trehalose-6-phosphate synthase/phosphatase TPSP consists of an N-terminal trehalose-6-phosphate synthase (TPS) and a C-terminal trehalose-6-phosphate phosphatase (TPP) domain. The gene is organized in an operon with a putative glycosyltransferase GT and a putative mechanosensitive channel MSC. The enzyme exhibits high phosphatase activity, but requires activation by the co-expressed GT for bifunctional synthase-phosphatase activity. The GT mediated activation of trehalose-6-phosphate synthase activity relies on the fusion of both, trehalose-6-phosphate synthase and trehalose-6-phosphate phosphatase domain, in the enzyme. Activation is mediated by complex-formation) [Zaparty 2013]
Subunits in Thermoproteus tenax: x * 81000, TPSP holoenzyme, x * 50000, isolated trehalose-6-phosphate synthase domain, x * 33000, isolated trehalose-6-phosphate phophatase domain [Zaparty 2013]
Molecular weight in Thermoproteus tenax: 33000 Da (x * 81000, TPSP holoenzyme, x * 50000, isolated trehalose-6-phosphate synthase domain, x * 33000, isolated trehalose-6-phosphate phophatase domain) [Zaparty 2013]; 50000 Da (x * 81000, TPSP holoenzyme, x * 50000, isolated trehalose-6-phosphate synthase domain, x * 33000, isolated trehalose-6-phosphate phophatase domain) [Zaparty 2013]; 81000 Da (x * 81000, TPSP holoenzyme, x * 50000, isolated trehalose-6-phosphate synthase domain, x * 33000, isolated trehalose-6-phosphate phophatase domain) [Zaparty 2013]
Temperature optimum in Thermoproteus tenax: 80 °C (assay at) [Zaparty 2013]
Cloning in Thermoproteus tenax: expression in Escherichia coli [Zaparty 2013]
Names used in Thermoproteus tenax: TPSP [Zaparty 2013]; TPSP (the bifunctional enzyme consists of an N-terminal trehalose-6-phosphate synthase and a C-terminal trehalose-6-phosphate phosphatase domain) [Zaparty 2013]; trehalose-6-phosphate synthase/phosphatase (the bifunctional enzyme consists of an N-terminal trehalose-6-phosphate synthase and a C-terminal trehalose-6-phosphate phosphatase domain) [Zaparty 2013]

Protein in Propionibacterium freudenreichii subsp. shermanii: studied in [Cardoso 2007]
Substrates and products in Propionibacterium freudenreichii subsp. shermanii: trehalose 6-phosphate + H2O -> trehalose + phosphate [Cardoso 2007]
Metals and ions in Propionibacterium freudenreichii subsp. shermanii: Mg2+ (10 mM, required for full activity) [Cardoso 2007]; not activated by Co2+, Cu2+, Ca2+, and Mn2+ [Cardoso 2007]; Na+ (NaCl has a slightly negative effect on OtsB activity in the range of 0-250 mM, but is clearly inhibitory (over 30%) at higher concentrations) [Cardoso 2007]
Inhibitors (-) in Propionibacterium freudenreichii subsp. shermanii: NaF (strongly inhibited (70%) by 10 mM NaF) [Cardoso 2007]
KM in Propionibacterium freudenreichii subsp. shermanii: 0.7 mM for trehalose 6-phosphate (in MES buffer (50 mM, pH 6.5), 10 mM MgCl2, and 5 mM trehalose 6-phosphate, at 37°C) [Cardoso 2007]
pH optimum in Propionibacterium freudenreichii subsp. shermanii: 6.5 [Cardoso 2007]
Temperature optimum in Propionibacterium freudenreichii subsp. shermanii: 50 °C [Cardoso 2007]
Cloning in Propionibacterium freudenreichii subsp. shermanii: expressed in Escherichia coli strain JM107 [Cardoso 2007]
Purification in Propionibacterium freudenreichii subsp. shermanii: PD-10 column chromatography [Cardoso 2007]
Names used in Propionibacterium freudenreichii subsp. shermanii: OtsB [Cardoso 2007]; TPP [Cardoso 2007]; trehalose-6-phosphate phosphatase [Cardoso 2007]

Protein in Thermoplasma acidophilum: studied in [Rao 2006a]; Ta1209 (Q9HIW7) [Rao 2006b]
Substrates and products in Thermoplasma acidophilum: trehalose 6-phosphate + H2O -> trehalose + phosphate [Rao 2006a]; alpha,alpha-trehalose 6-phosphate + H2O -> alpha,alpha-trehalose + phosphate [Rao 2006b]
Metals and ions in Thermoplasma acidophilum: Mg2+ (dependent) [Rao 2006a]
Inhibitors (-) in Thermoplasma acidophilum: EDTA [Rao 2006a]
KM in Thermoplasma acidophilum: 2.7 mM for trehalose 6-phosphate (in 50 mM Tris-HCl (pH 8.0), 5 mM dithiothreitol, and 20 mM MgCl2, at 50°C) [Rao 2006a]
kcat in Thermoplasma acidophilum: 10 s-1 for trehalose 6-phosphate (in 50 mM Tris-HCl (pH 8.0), 5 mM dithiothreitol, and 20 mM MgCl2, at 50°C) [Rao 2006a]
Crystal structure in Thermoplasma acidophilum: sitting drop vapour diffusion method with 30% PEG 4000, 0.2 M MgCl2, and 0.1 M Tris-HCl (pH 8.5) [Rao 2006a]; sitting drop vapor diffusion crystallization of both the native and SeMet proteins [Rao 2006b]
Purification in Thermoplasma acidophilum: Ni-NTA resin column chromatography and S200 gel filtration [Rao 2006a]
Names used in Thermoplasma acidophilum: T6PP [Rao 2006a]; trehalose-6-phosphate phosphatase-related protein [Rao 2006a]; Ta1209 [Rao 2006b]

Protein in Rubrobacter xylanophilus: studied in [Nobre 2008]
Substrates and products in Rubrobacter xylanophilus: trehalose 6-phosphate + H2O -> trehalose + phosphate [Nobre 2008]
Metals and ions in Rubrobacter xylanophilus: Mg2+ (2mM Mg2+ or Co2+) [Nobre 2008]
KM in Rubrobacter xylanophilus: 6.1 mM for trehalose 6-phosphate (Vmax: 225 microgram/min/mg protein) [Nobre 2008]
Molecular weight in Rubrobacter xylanophilus: 29400 Da (deduced from cDNA) [Nobre 2008]
pH optimum in Rubrobacter xylanophilus: 7 (assay at) [Nobre 2008]; 7.5 (optimal activity) [Nobre 2008]
Temperature optimum in Rubrobacter xylanophilus: 60 °C (assay at and optimal activity) [Nobre 2008]
Thermal stability in Rubrobacter xylanophilus: 60 °C (half-life: 3.2 h) [Nobre 2008]; 70 °C (half-life: 1.0 h) [Nobre 2008]
Cloning in Rubrobacter xylanophilus: expressed in Escherichia coli as a His-tagged fusion protein [Nobre 2008]
Purification in Rubrobacter xylanophilus: using Ni-NTA chromatography [Nobre 2008]
Names used in Rubrobacter xylanophilus: TPP [Nobre 2008]; trehalose 6-phosphate phosphatase [Nobre 2008]

Protein in Ancylostoma ceylanicum: A0A016VAH2 [Cross 2017b]
Reaction and mechanism in Ancylostoma ceylanicum: alpha,alpha-trehalose 6-phosphate + H2O = alpha,alpha-trehalose + phosphate (in the first step, trehalose-6-phosphate binds to the open form of the enzyme, and it is assumed that the occurrence of productive interactions between enzyme and substrate cause the cap domain to rotate towards the core domain (step 2), thus forming a closed substrate-bound form. Nucleophilic attack by an active site aspartate side chain in the third step leads to a covalent intermediate that is further hydrolysed into the two product molecules (step 4). Finally, the enzyme is required to remove the cap from the core domain in a conformational change (step 5). It can reasonably be assumed that the steps involving domain movements (steps 2 and 5) proceed much slower than the chemistry steps (3 and 4). These multiple processes occur in a population of enzyme molecules in a non-synchronised fashion. Additionally, it is possible that individual enzyme molecules undergo a conformational change between open and closed states in the absence of substrate molecules. Such non-synchronised conformational changes will lead to a decrease in the overall rate of the enzymatic reaction of a population of molecules) [Cross 2017b]
Natural substrates and products in Ancylostoma ceylanicum: alpha,alpha-trehalose 6-phosphate + H2O -> alpha,alpha-trehalose + phosphate [Cross 2017b]
Substrates and products in Ancylostoma ceylanicum: phosphomolybdate/malachite green phosphate detection method [Cross 2017b]
Activators (+) in Ancylostoma ceylanicum: no notable effects of EDTA [Cross 2017b]
Inhibitors (-) in Ancylostoma ceylanicum: no notable effects of EDTA, no product inhibition, poor effects by sulfate and o-vanadate [Cross 2017b]
KM in Ancylostoma ceylanicum: kinetics of trehalose-6-phosphate hydrolysis reveal that the enzyme displays a burst-like kinetic behaviour which is characterised by a decrease of the enzymatic rate after the pre-steady state, pre-steady state parameters, overview [Cross 2017b]
Function in Ancylostoma ceylanicum: evolution (the enzyme belongs to the haloacid dehalogenase (HAD) family of phosphatases. HAD phosphatases are magnesium-dependent and share a common mechanism that involves a nucleophilic attack by an aspartate, resulting in the formation of a phospho-aspartyl intermediate that is then hydrolysed by a water molecule in a second step, releasing phosphate and regenerating the catalytic nucleophile. The HAD enzymes can be classified into three groups based on their structural topology, thus distinguishing among enzymes from nematodes, mycobacteria, other eubacteria, and archaea) [Cross 2017b]; metabolism (trehalose-6-phosphate phosphatase (TPP) is a pivotal enzyme in the most prominent biosynthesis pathway (OtsAB)) [Cross 2017b]
pH optimum in Ancylostoma ceylanicum: 7.5 (assay at) [Cross 2017b]
Temperature optimum in Ancylostoma ceylanicum: 22 °C (assay at room temperature) [Cross 2017b]
Names used in Ancylostoma ceylanicum: Acey-TPP [Cross 2017b]; TPP [Cross 2017b]; trehalose-6-phosphate phosphatase [Cross 2017b]

Protein in Zygosaccharomyces rouxii: TPS2 (Q9P4D3) [Kwon 2003]; gene TPS2 [Kwon 2004]
Natural substrates and products in Zygosaccharomyces rouxii: trehalose 6-phosphate + H2O -> trehalose + phosphate [Kwon 2003]; the enzyme is complexed with the trehalose 6-phosphate synthase in vivo, both are responsible for trehalose synthesis [Kwon 2004]; trehalose 6-phosphate + H2O -> trehalose + phosphate (step in trehalose synthesis) [Kwon 2004]
Substrates and products in Zygosaccharomyces rouxii: trehalose 6-phosphate + H2O -> trehalose + phosphate [Kwon 2004]
Subunits in Zygosaccharomyces rouxii: the enzyme is complexed with the trehalose 6-phosphate synthase [Kwon 2004]
Molecular weight in Zygosaccharomyces rouxii: 104000 Da (calculation from amino acid sequence) [Kwon 2003]
Cloning in Zygosaccharomyces rouxii: the expression of mRNA under saline condition, heat shock and cold shock is studied by Nothern blot analysis: salt stress and heat stress reduce the expression of gene [Kwon 2003]; expression of the enzyme as single transcript in transgenic Solanum tuberosum cv. Sumi plants using the Ti plasmid and the Agrobacterium tumefaciens, strain LBA4404, infection system leading to drought-resistance of the transgenic plants [Kwon 2004]
Names used in Zygosaccharomyces rouxii: TPS2 [Kwon 2004]; trehalose-6-phosphate phosphatase [Kwon 2004]

Protein in Cryptococcus neoformans var. grubii H99: Q059G6 (Filobasidiella neoformans var. grubii) [Miao 2016]
Natural substrates and products in Cryptococcus neoformans var. grubii H99: alpha,alpha-trehalose 6-phosphate + H2O -> alpha,alpha-trehalose + phosphate [Miao 2016]
Substrates and products in Cryptococcus neoformans var. grubii H99: analysis of mechanisms of substrate recognition and catalysis. Tps2 C-terminal trehalose-6-phosphate phosphatase domain (Tps2PD) undergoes a large conformational change upon substrate binding, substrate specificity of Tps2PD, oerview [Miao 2016]
Function in Cryptococcus neoformans var. grubii H99: malfunction (a Tps2-specific inhibitor is predicted to eliminate Cryptococcus neoformans infections. Despite the lack of a trehalose biosynthesis function of the Tps2 N-terminal domain (Tps2NTD), deletion of this domain in Cryptococcus neoformans results in a temperature-sensitive phenotype at 39°C, suggesting Tps2NTD is functionally essential for cell survival at elevated temperature. Disruption of any of the direct substrate-protein residue interactions leads to significant or complete loss of phosphatase activity. The Tps2NTD closely resembles the structure of Tps1 but lacks any catalytic activity) [Miao 2016]; metabolism (the enzyme participates in the trehalose biosynthesis. Trehalose is synthesized by the conversion of glucose-6-phosphate and UDP-glucose to trehalose-6-phosphate (T6P) by Tps1 followed by dephosphorylation of T6P by Tps2) [Miao 2016]; structure analysis of catalytically dead Tps2PD(D24N) from Cryptococcus neoformans bound to trehalose-6-phosphate. The Tps2PD(D24N)-T6P complex structures reveals a closed conformation that is effected by extensive interactions between each trehalose hydroxyl group and residues of the cap and core domains of the protein, thereby providing exquisite substrate specificity [Miao 2016]
Variants in Cryptococcus neoformans var. grubii H99: D24N (site-directed mutagenesis, inactive mutant) [Miao 2016]; D705N (site-directed mutagenesis, inactive mutant, the mutant fails to restore growth at elevated temperatures) [Miao 2016]; deletion of the N-terminal domain of Tps2, mutant Tps2NTD, resulting in a temperature-sensitive phenotype at 39°C, structure analysis of mutant Tps2NTD [Miao 2016]
Crystal structure in Cryptococcus neoformans var. grubii H99: purified recombinant catalytically dead Tps2PD(D24N) from Cryptococcus neoformans bound to trehalose-6-phosphate, X-ray diffraction structure determination and analysis at 2.56 A resolution [Miao 2016]
Names used in Cryptococcus neoformans var. grubii H99: TPS2 [Miao 2016]; trehalose-6-phosphate phosphatase [Miao 2016]

Protein in Toxocara canis: A0A0B2V3X6 [Cross 2017b]
Reaction and mechanism in Toxocara canis: alpha,alpha-trehalose 6-phosphate + H2O = alpha,alpha-trehalose + phosphate (in the first step, trehalose-6-phosphate binds to the open form of the enzyme, and it is assumed that the occurrence of productive interactions between enzyme and substrate cause the cap domain to rotate towards the core domain (step 2), thus forming a closed substrate-bound form. Nucleophilic attack by an active site aspartate side chain in the third step leads to a covalent intermediate that is further hydrolysed into the two product molecules (step 4). Finally, the enzyme is required to remove the cap from the core domain in a conformational change (step 5). It can reasonably be assumed that the steps involving domain movements (steps 2 and 5) proceed much slower than the chemistry steps (3 and 4). These multiple processes occur in a population of enzyme molecules in a non-synchronised fashion. Additionally, it is possible that individual enzyme molecules undergo a conformational change between open and closed states in the absence of substrate molecules. Such non-synchronised conformational changes will lead to a decrease in the overall rate of the enzymatic reaction of a population of molecules) [Cross 2017b]
Natural substrates and products in Toxocara canis: alpha,alpha-trehalose 6-phosphate + H2O -> alpha,alpha-trehalose + phosphate [Cross 2017b]
Substrates and products in Toxocara canis: phosphomolybdate/malachite green phosphate detection method [Cross 2017b]
Inhibitors (-) in Toxocara canis: no product inhibition, no or poor effects by sulfate, EDTA, and o-vanadate [Cross 2017b]
KM in Toxocara canis: kinetics of trehalose-6-phosphate hydrolysis reveal that the enzyme displays a burst-like kinetic behaviour which is characterised by a decrease of the enzymatic rate after the pre-steady state, pre-steady state parameters, overview [Cross 2017b]
Function in Toxocara canis: evolution (the enzyme belongs to the haloacid dehalogenase (HAD) family of phosphatases. HAD phosphatases are magnesium-dependent and share a common mechanism that involves a nucleophilic attack by an aspartate, resulting in the formation of a phospho-aspartyl intermediate that is then hydrolysed by a water molecule in a second step, releasing phosphate and regenerating the catalytic nucleophile. The HAD enzymes can be classified into three groups based on their structural topology, thus distinguishing among enzymes from nematodes, mycobacteria, other eubacteria, and archaea) [Cross 2017b]; metabolism (trehalose-6-phosphate phosphatase (TPP) is a pivotal enzyme in the most prominent biosynthesis pathway (OtsAB)) [Cross 2017b]
pH optimum in Toxocara canis: 7.5 (assay at) [Cross 2017b]
Temperature optimum in Toxocara canis: 22 °C (assay at room temperature) [Cross 2017b]
Names used in Toxocara canis: TPP [Cross 2017b]; trehalose-6-phosphate phosphatase [Cross 2017b]

Protein in Aspergillus fumigatus: gene AFUB_043350 [Puttikamonkul 2010]
Substrates and products in Aspergillus fumigatus: alpha,alpha-trehalose 6-phosphate + H2O -> alpha,alpha-trehalose + phosphate [Puttikamonkul 2010]
Function in Aspergillus fumigatus: malfunction (T6PP mutant OrlA displays severe morphological defects related to asexual reproduction when grown on glucose minimal medium. The production of conidia is highly reduced in the temperature-sensitive mutant. The defects can be rescued partially by growth at below 30°C and fully by addition of osmotic stabilizers, e.g. 1.2 M sorbitol or 1% glycerol, reduction in incubation temperature or increase in glucose levels. The orlA mutant is virtually avirulent in two distinct murine models of invasive pulmonary aspergillosis, mutant hyphae are clearly dysmorphic with shorter length compartments between septa and truncated hyphal tips with knobby, abnormal branching, phenotype, overview) [Puttikamonkul 2010]; metabolism (Aspergillus fumigatus contains two trehalose phosphorylases that may be responsible for trehalose production in the absence of OrlA, potential activation of trehalose phosphorylase enzymes by depleted free Pi levels in the orlA mutant, overview) [Puttikamonkul 2010]; physiological function (trehalose 6-phosphate phosphatase is required for cell wall integrity and fungal virulence but not trehalose biosynthesis. The trehalose biosynthesis pathway is critical for virulence in human and plant fungal pathogens. Cell wall biosynthesis and trehalose 6-phosphate levels are linked) [Puttikamonkul 2010]
Variants in Aspergillus fumigatus: generation of a null mutant of orlA by disruption of the coding sequence in the uracil/uridine auxotrophic Aspergillus fumigatus strain CEA17 with the selectable marker pyrG from Aspergillus parasiticus, phenotype and quantitative real-time PCR analysis of cell wall biosynthesis genes in the orlA mutant and wild type, overview [Puttikamonkul 2010]
Cloning in Aspergillus fumigatus: gene AFUB_043350, DNA and amino acid sequence determination and analysis [Puttikamonkul 2010]
Names used in Aspergillus fumigatus: OrlA [Puttikamonkul 2010]; T6PP [Puttikamonkul 2010]; trehalose 6-phosphate phosphatase [Puttikamonkul 2010]

Protein in Ascaris suum: studied in [Dmitryjuk 2009]
Source tissue in Ascaris suum: hemolymph (lowest activity) [Dmitryjuk 2009]; muscle (moderate activity) [Dmitryjuk 2009]; ovary (moderate activity) [Dmitryjuk 2009]; oviduct (lowest activity) [Dmitryjuk 2009]; uterus (highest activity in lower length of the uterus, lower activity in central and upper uterus) [Dmitryjuk 2009]
Temperature optimum in Ascaris suum: 37 °C (assay at) [Dmitryjuk 2009]
Names used in Ascaris suum: TPP [Dmitryjuk 2009]; trehalose 6-phosphate phosphatase [Dmitryjuk 2009]

Protein in Nicotiana tabacum: studied in [Wang 2005]
Substrates and products in Nicotiana tabacum: trehalose 6-phosphate + H2O -> trehalose + phosphate (glucose disaccharide with alpha,alpha-1,1 linkage) [Wang 2005]
Activators (+) in Nicotiana tabacum: heat stress induces the enzyme expression, while PEG, NaCl, and low temperature induce the enzyme only slightly [Wang 2005]
Subunits in Nicotiana tabacum: the enzyme contains a putative trehalose_PPase domain [Wang 2005]
Cloning in Nicotiana tabacum: expression in a yeast tps2 mutant strain with functional complementation and rescue of the mutant phenotype at high temperature [Wang 2005]
Names used in Nicotiana tabacum: TPPL [Wang 2005]; trehalose-6-phosphate phosphatase [Wang 2005]; trehalose_PPase [Wang 2005]

Protein in Mycobacterium tuberculosis variant bovis: studied in [Zhang 2007]
Substrates and products in Mycobacterium tuberculosis variant bovis: trehalose 6-phosphate + H2O -> trehalose + phosphate [Zhang 2007]
Localisation in Mycobacterium tuberculosis variant bovis: cell wall [Zhang 2007]; membrane [Zhang 2007]
Molecular weight in Mycobacterium tuberculosis variant bovis: 42000 Da (SDS-PAGE) [Zhang 2007]
Application in Mycobacterium tuberculosis variant bovis: medicine (may be a candidate for vaccine development for the control of tuberculosis) [Zhang 2007]
Names used in Mycobacterium tuberculosis variant bovis: TPP [Zhang 2007]; trehalose-6-phosphate phosphatase [Zhang 2007]

Protein in Rhizophagus intraradices: TPS2 (A4QMP8) (fragment) [Ocon 2007]
Substrates and products in Rhizophagus intraradices: trehalose 6-phosphate + H2O -> trehalose + phosphate [Ocon 2007]
Source tissue in Rhizophagus intraradices: hypha [Ocon 2007]
Molecular weight in Rhizophagus intraradices: 89700 Da (SDS-PAGE) [Ocon 2007]
Names used in Rhizophagus intraradices: TPS2 [Ocon 2007]; trehalose-6-P phosphatase [Ocon 2007]; trehalose-6-phosphate phosphatase [Ocon 2007]

Protein in Ostreococcus tauri: studied in [Avonce 2010]
Function in Ostreococcus tauri: physiological function (OtTPPA is approximately 100fold more active than the protein of Arabidopsis thaliana) [Avonce 2010]; physiological function (RfTPP is approximately 100fold more active than the protein of Arabidopsis thaliana) [Avonce 2010]
Cloning in Ostreococcus tauri: expressed in Saccharomyces cerevisiae [Avonce 2010]
Names used in Ostreococcus tauri: OtTPPA [Avonce 2010]; RfTPP [Avonce 2010]; trehalose 6-phosphate phosphatase [Avonce 2010]

Protein in Phaseolus vulgaris: inbred lines RIL115 and RIL147 [Bargaz 2013]
Natural substrates and products in Phaseolus vulgaris: trehalose 6-phosphate + H2O -> trehalose + phosphate [Bargaz 2013]
Function in Phaseolus vulgaris: physiological function (the enzyme is involved in nitrogen fixation efficiency and plays a role in nodule respiration and adaptation to phosphorus deficiency) [Bargaz 2013]
Expression in Phaseolus vulgaris: up-regulated (under phosphorus deficiency, trehalose 6-phosphate phosphatase transcript is increased by about 35%) [Bargaz 2013]
Source tissue in Phaseolus vulgaris: root nodule cortex [Bargaz 2013]
Names used in Phaseolus vulgaris: TPP [Bargaz 2013]; trehalose 6-P phosphatase [Bargaz 2013]

Protein in Mycobacterium tuberculosis H37Rv: studied in [Zhang 2007]; otsB (P9WFZ5) [Kapil 2019, Shan 2016, Li 2016, Cross 2017b]
Natural substrates and products in Mycobacterium tuberculosis H37Rv: alpha,alpha-trehalose 6-phosphate + H2O -> alpha,alpha-trehalose + phosphate [Kapil 2019, Shan 2016, Li 2016, Cross 2017b]
Substrates and products in Mycobacterium tuberculosis H37Rv: trehalose 6-phosphate + H2O -> trehalose + phosphate [Zhang 2007]; substrate binding structure analysis, overview. The substrate binding site of MtbTPP is located within a highly positively charged cavity formed by the 3 conserved motifs. In the complex structure, the sugar group of trehalose 6-phosphate is likely to localize to the opening of the cleft between the hydrolase domain and the cap domain. In contrast, the phosphate group is buried inside the MtbTPP active site and close to the Mg2+. Four MtbTPP residues directly participate in the stabilization of the substrate: Asp149, Ser185, and Gly186, forming hydrogen bonds with the 3 phosphoryl oxygen atoms of trehalose 6-phosphate, and Val156, interacting with the sugar group via its main chain amide [Shan 2016]; phosphomolybdate/malachite green phosphate detection method [Cross 2017b]

Protein in Fusarium graminearum: studied in [Song 2014]
Natural substrates and products in Fusarium graminearum: trehalose 6-phosphate + H2O -> trehalose + phosphate [Song 2014]
Function in Fusarium graminearum: physiological function (trehalose 6-phosphate phosphatase is required for development, virulence and mycotoxin biosynthesis apart from trehalose biosynthesis in Fusarium graminearum) [Song 2014]
Source tissue in Fusarium graminearum: mycelium [Song 2014]
Names used in Fusarium graminearum: TPS2 [Song 2014]; trehalose 6-phosphate phosphatase [Song 2014]

Protein in Aspergillus nidulans: studied in [Borgia 1996]
Natural substrates and products in Aspergillus nidulans: trehalose-6-phosphate + H2O -> trehalose + phosphate (the enzyme is required for trehalose synthesis) [Borgia 1996]
Substrates and products in Aspergillus nidulans: trehalose-6-phosphate + H2O -> trehalose + phosphate [Borgia 1996]
Subunits in Aspergillus nidulans: x * 26360, calculation from nucleotide sequence [Borgia 1996]
Molecular weight in Aspergillus nidulans: 26360 Da (x * 26360, calculation from nucleotide sequence) [Borgia 1996]

Protein in Schizosaccharomyces pombe: studied in [Franco 2000]
Natural substrates and products in Schizosaccharomyces pombe: trehalose 6-phosphate + H2O -> trehalose + phosphate [Franco 2000]
Molecular weight in Schizosaccharomyces pombe: 973000 Da (calculated from amino acid sequence) [Franco 2000]
Cloning in Schizosaccharomyces pombe: commentary [Franco 2000]
Names used in Schizosaccharomyces pombe: trehalose-6P phosphatase [Franco 2000]

Protein in Thermus thermophilus RQ-1: otsB (Q7WUI6) (gene otsB) [Silva 2005]
Natural substrates and products in Thermus thermophilus RQ-1: trehalose 6-phosphate + H2O -> trehalose + phosphate (the trehalose pathway involving trehalose-6-phosphate phosphatase plays a role in osmoadaptation, enzyme deficiency leads to reduced osmotolerance) [Silva 2005]
Substrates and products in Thermus thermophilus RQ-1: D-glucose 6-phosphate + H2O -> D-glucose + phosphate (3.1% of activity with trehalose 6-phosphate) [Silva 2005]; glucose diphosphate nucleosides are no substrates [Silva 2005]; trehalose 6-phosphate + H2O -> trehalose + phosphate (high substrate specificity of recombinant enzyme) [Silva 2005]

References:
[Borgia 1996] Borgia, P.T.; Miao, Y.; Dodge, C.L. The orlA gene from Aspergillus nidulans encodes a trehalose-6-phosphate phosphatase necessary for normal growth and chitin synthesis at elevated temperatures (1996), Mol. Microbiol., 20, 1287-1296.
[Kwon 2003] Kwon, H.B.; Yeo, E.T.; Hahn, S.E.; Bae, S.C.; Kim, D.Y.; Byun, M.O. Cloning and characterization of genes encoding trehalose-6-phosphate synthase (TPS1) and trehalose-6-phosphate phosphatase (TPS2) from Zygosaccharomyces rouxii (2003), FEMS Yeast Res., 3, 433-440.
[Franco 2000] Franco, A.; Soto, T.; Vicente-Soler, J.; Guillen, P.V.; Cansado, J.; Gacto, M. Characterization of tpp1(+) as encoding a main trehalose-6P phosphatase in the fission yeast Schizosaccharomyces pombe (2000), J. Bacteriol., 182, 5880-5884.
[Silva 2005] Silva, Z.; Alarico, S.; da Costa, M.S. Trehalose biosynthesis in Thermus thermophilus RQ-1: biochemical properties of the trehalose-6-phosphate synthase and trehalose-6-phosphate phosphatase (2005), Extremophiles, 9, 29-36.
[Wang 2005] Wang, Y.J.; Hao, Y.J.; Zhang, Z.G.; Chen, T.; Zhang, J.S.; Chen, S.Y. Isolation of trehalose-6-phosphate phosphatase gene from tobacco and its functional analysis in yeast cells (2005), J. Plant Physiol., 162, 215-223.
[Kwon 2004] Kwon, S.J.; Hwang, E.W.; Kwon, H.B. Genetic engineering of drought resistant potato plants by co-introduction of genes encoding trehalose-6-phosphate synthase and trehalose-6-phosphate phosphatase of Zygosaccharomyces rouxii (2004), Korean J. Genet., 26, 199-206.
[Cardoso 2007] Cardoso, F.S.; Castro, R.F.; Borges, N.; Santos, H. Biochemical and genetic characterization of the pathways for trehalose metabolism in Propionibacterium freudenreichii, and their role in stress response (2007), Microbiology, 153, 270-280.
[Zhang 2007] Zhang, M.; Yang, Y.; Xu, Y.; Qie, Y.; Wang, J.; Zhu, B.; Wang, Q.; Jin, R.; Xu, S.; Wang, H. Trehalose-6-phosphate phosphatase from Mycobacterium tuberculosis induces humoral and cellular immune responses (2007), FEMS Immunol. Med. Microbiol., 49, 68-74.
[Ocon 2007] Ocon, A.; Hampp, R.; Requena, N. Trehalose turnover during abiotic stress in arbuscular mycorrhizal fungi (2007), New Phytol., 174, 879-891.
[Rao 2006a] Rao, K.N.; Kumaran, D.; Seetharaman, J.; Bonanno, J.B.; Burley, S.K.; Swaminathan, S. Crystal structure of trehalose-6-phosphate phosphatase-related protein: biochemical and biological implications (2006), Protein Sci., 15, 1735-1744.
[Nobre 2008] Nobre, A.; Alarico, S.; Fernandes, C.; Empadinhas, N.; da Costa, M.S. A unique combination of genetic systems for the synthesis of trehalose in Rubrobacter xylanophilus: properties of a rare actinobacterial TreT (2008), J. Bacteriol., 190, 7939-7946.
[Dmitryjuk 2009] Dmitryjuk, M.; Lopienska-Biernat, E.; Farjan, M. The level of sugars and synthesis of trehalose in Ascaris suum tissues (2009), J. Helminthol., 83, 237-243.
[Avonce 2010] Avonce, N.; Wuyts, J.; Verschooten, K.; Vandesteene, L.; Van Dijck, P. The Cytophaga hutchinsonii ChTPSP: First characterized bifunctional TPS-TPP protein as putative ancestor of all eukaryotic trehalose biosynthesis proteins (2010), Mol. Biol. Evol., 27, 359-369.
[Puttikamonkul 2010] Puttikamonkul, S.; Willger, S.; Grahl, N.; Perfect, J.; Movahed, N.; Bothner, B.; Park, S.; Paderu, P.; Perlin, D.; Cramer Jr., R. Trehalose 6-phosphate phosphatase is required for cell wall integrity and fungal virulence but not trehalose biosynthesis in the human fungal pathogen Aspergillus fumigatus (2010), Mol. Microbiol., 77, 891-911.
[Zaparty 2013] Zaparty, M.; Hagemann, A.; Bräsen, C.; Hensel, R.; Lupas, A.N.; Brinkmann, H.; Siebers, B. The first prokaryotic trehalose synthase complex identified in the hyperthermophilic crenarchaeon Thermoproteus tenax. (2013), PLoS One, 8, e61354.
[Song 2014] Song, X.S.; Li, H.P.; Zhang, J.B.; Song, B.; Huang, T.; Du, X.M.; Gong, A.D.; Liu, Y.K.; Feng, Y.N.; Agboola, R.S.; Liao, Y.C. Trehalose 6-phosphate phosphatase is required for development, virulence and mycotoxin biosynthesis apart from trehalose biosynthesis in Fusarium graminearum (2014), Fungal Genet. Biol., 63, 24-41.
[Bargaz 2013] Bargaz, A.; Lazali, M.; Amenc, L.; Abadie, J.; Ghoulam, C.; Farissi, M.; Faghire, M.; Drevon, J.J. Differential expression of trehalose 6-P phosphatase and ascorbate peroxidase transcripts in nodule cortex of Phaseolus vulgaris and regulation of nodule O2 permeability (2013), Planta, 238, 107-119.
[Rao 2006b] Rao, K.; Kumaran, D.; Seetharaman, J.; Bonanno, J.; Burley, S.; Swaminathan, S. Crystal structure of trehalose-6-phosphate phosphatase-related protein Biochemical and biological implications (2006), Protein Sci., 15, 1735-1744 .
[Kapil 2019] Kapil, S.; Petit, C.; Drago, V.; Ronning, D.; Sucheck, S. Synthesis and in vitro characterization of trehalose-based inhibitors of mycobacterial trehalose 6-phosphate phosphatases (2019), ChemBioChem, 20, 260-269 .
[Shan 2016] Shan, S.; Min, H.; Liu, T.; Jiang, D.; Rao, Z. Structural insight into dephosphorylation by trehalose 6-phosphate phosphatase (OtsB2) from Mycobacterium tuberculosis (2016), FASEB J., 30, 3989-3996 .
[Li 2016] Li, H.; Wu, M.; Shi, Y.; Javid, B. Over-expression of the mycobacterial trehalose-phosphate phosphatase OtsB2 results in a defect in macrophage phagocytosis associated with increased mycobacterial-macrophage adhesion (2016), Front. Microbiol., 7, 1754 .
[Miao 2016] Miao, Y.; Tenor, J.L.; Toffaletti, D.L.; Washington, E.J.; Liu, J.; Shadrick, W.R.; Schumacher, M.A.; Lee, R.E.; Perfect, J.R.; Brennan, R.G. Structures of trehalose-6-phosphate phosphatase from pathogenic fungi reveal the mechanisms of substrate recognition and catalysis (2016), Proc. Natl. Acad. Sci. USA, 113, 7148-7153 .
[Cross 2017b] Cross, M.; Rajan, S.; Chekaiban, J.; Saunders, J.; Hamilton, C.; Kim, J.S.; Coster, M.J.; Gasser, R.B.; Hofmann, A. Enzyme characteristics of pathogen-specific trehalose-6-phosphate phosphatases (2017), Sci. Rep., 7, 2015 .